Regulon: BgrT1 regulon
Organism: Bifidobacterium angulatum DSM 20098
Source: RegPrecise 3
Regulator type: Transcription factor
Size: 2 genes in 2 operons
Method: comparative genomics reconstruction; positions are relative to the first gene's start codon
Biological process: Beta-glucosides utilization
Regulator family: TetR
Regulator locus tag: BIFANG_00895
Regulog: BgrT1 - Bifidobacteriaceae

Regulated operons:
Operon bglX1
  Site: ACCTACCAATCGGTTGGT at -75 (score 6.5)
  bglX1 (BIFANG_00896): Beta-glucosidase (EC 3.2.1.21)
Operon bgrT1
  Site: ACCAACCGATTGGTAGGT at -140 (score 6.5)
  bgrT1 (BIFANG_00895): Predicted beta-glucoside specific transcriptional regulator, TetR family
